MNXR203602: reaction in the MetaNetX namespace

Reaction: AH2 (MNXM1105763) + 10-carboxy-13-deoxycarminomycin (MNXM6625) + O2 (MNXM735438) = CO2 (MNXM13) + 10-hydroxy-13-deoxycarminomycin (MNXM1412177) + A (MNXM35) + H2O (WATER)
Not balanced or not checked.
Compounds:
- AH2 (MNXM1105763; chebi:17499), H4*, charge 0, SMILES [H][*]([H])([H])[H]
- 10-carboxy-13-deoxycarminomycin (MNXM6625; chebi:77077), C27H29NO11, charge 0, SMILES CC[C@@]1(O)C[C@H](O[C@H]2C[C@H]([NH3+])[C@H](O)[C@H](C)O2)C2=C(C(O)=C3C(=O)C4=CC=CC(O)=C4C(=O)C3=C2O)[C@H]1C(=O)[O-]
- O2 (MNXM735438; chebi:15379), O2, charge 0, SMILES O=O
- CO2 (MNXM13; chebi:16526), CO2, charge 0, SMILES O=C=O
- 10-hydroxy-13-deoxycarminomycin (MNXM1412177; chebi:232397), C26H30NO10, charge 1, SMILES CC[C@@]1(O)C[C@H](O[C@H]2C[C@H]([NH3+])[C@H](O)[C@H](C)O2)C2=C(C(O)=C3C(=O)C4=CC=CC(O)=C4C(=O)C3=C2O)[C@H]1O
- A (MNXM35; chebi:13193), H4*, charge 0, SMILES [H][*]([H])([H])[H]
- H2O (WATER; mnx:WATER), H2O, charge 0, SMILES [H]O[H]

The same reaction in each source database:
- Rhea 82579: 10-carboxy-13-deoxycarminomycin + AH2 + O2 + H(+) = 10-hydroxy-13-deoxycarminomycin + A + CO2 + H2O
